Relations of Homo sapiens HEIH in Comparative Toxicogenomics Database, through Pathway Commons

HEIH is affected by Lactic Acid [PMID 30851411]; N,N-diethyl-m-toluamide [PMID 28991164]; acrylamide [PMID 32763439]; doxorubicin [PMID 29803840]; fipronil [PMID 28991164].